# 7-epi-alpha-Eudesmol
KEGG compound C21689
Also called: (-)-7-epi-alpha-Eudesmol; 2-[(2S,4aR,8aR)-4a,8-Dimethyl-1,2,3,4,4a,5,6,8a-octahydronaphthalen-2-yl]propan-2-ol

[Properties]
* Formula: C15H26O
* Exact mass: 222.1984
* Mol weight: 222.37

[Reactions]
* trans,trans-Farnesyl diphosphate + H2O <=> 7-epi-alpha-Eudesmol + Diphosphate (R11834, EC 4.2.3.169)

[Classification]
* Lipids > PR  Prenol lipids > PR01 Isoprenoids > PR0103 C15 isoprenoids (sesquiterpenes) > PR010319 Eudesmane sesquiterpenoids

[Cross-references]
* PubChem: 350078266
